# Cohen syndrome
KEGG disease H00940
Category: Congenital malformation

Cohen syndrome is an autosomal recessive disorder with a broad phenotypic spectrum. Essential symptoms include mental retardation, progressive postnatal microcephaly, typical facial anomalies, ophthalmologic findings such as chorioretinal dystrophy and myopia, and granulocytopenia. Obesity and growth delay could be observed. In most patients, Cohen syndrome is caused by loss-of-function mutations in the COH1 gene.

[Genes]
* COH1 (vacuolar protein sorting 13 homolog B)

[Classification]
* Human diseases in ICD-11 classification > 20 Developmental anomalies > LD90  Conditions with disorders of intellectual development as a relevant clinical feature

[Cross-references]
* ICD-11: LD90.Y
* MeSH: C536438
* OMIM: 216550

[References]
* Kivitie-Kallio S and Norio R. Cohen syndrome: essential features, natural history, and heterogeneity.
* Seifert W et al. Cohen syndrome-associated protein, COH1, is a novel, giant Golgi matrix protein required for Golgi integrity. J Biol Chem 286:37665-75 (2011) doi:10.1074/jbc.M111.267971
* Bugiani M et al. Cohen syndrome resulting from a novel large intragenic COH1 deletion segregating in an isolated Greek island population. Am J Med Genet A 146A:2221-6 (2008) doi:10.1002/ajmg.a.32239
* Parri V et al. High frequency of COH1 intragenic deletions and duplications detected by MLPA in patients with Cohen syndrome. Eur J Hum Genet 18:1133-40 (2010) doi:10.1038/ejhg.2010.59
